Pathway: L-lysine biosynthesis via DAP pathway
Organism: Archaeoglobus fulgidus (strain ATCC 49558 / DSM 4304 / JCM 9628 / NBRC 100126 / VC-16)

Class: Amino-acid biosynthesis

Sub-pathway: (S)-tetrahydrodipicolinate from L-aspartate
Step 2 of 4: Aspartate-semialdehyde dehydrogenase, gene asd (AF_1506), UniProt O28766, EC 1.2.1.11
  L-aspartate 4-semialdehyde + phosphate + NADP(+) = 4-phospho-L-aspartate + NADPH + H(+) [RHEA:24284]
  Evidence for the pathway: by sequence model
Step 3 of 4: 4-hydroxy-tetrahydrodipicolinate synthase, gene dapA (AF_0910), UniProt O29352, EC 4.3.3.7
  L-aspartate 4-semialdehyde + pyruvate = (2S,4S)-4-hydroxy-2,3,4,5-tetrahydrodipicolinate + H2O + H(+) [RHEA:34171]
  Location: Cytoplasm
  Function: Catalyzes the condensation of (S)-aspartate-beta-semialdehyde [(S)-ASA] and pyruvate to 4-hydroxy-tetrahydrodipicolinate (HTPA).
  Evidence for the pathway: by sequence model
Step 4 of 4: 4-hydroxy-tetrahydrodipicolinate reductase, gene dapB (AF_0909), UniProt O29353, EC 1.17.1.8
  (S)-2,3,4,5-tetrahydrodipicolinate + NAD(+) + H2O = (2S,4S)-4-hydroxy-2,3,4,5-tetrahydrodipicolinate + NADH + H(+) [RHEA:35323]
  (S)-2,3,4,5-tetrahydrodipicolinate + NADP(+) + H2O = (2S,4S)-4-hydroxy-2,3,4,5-tetrahydrodipicolinate + NADPH + H(+) [RHEA:35331]
  Location: Cytoplasm
  Function: Catalyzes the conversion of 4-hydroxy-tetrahydrodipicolinate (HTPA) to tetrahydrodipicolinate.
  Evidence for the pathway: by sequence model

Sub-pathway: DL-2,6-diaminopimelate from LL-2,6-diaminopimelate
Step 1 of 1: Diaminopimelate epimerase, gene dapF (AF_0747), UniProt O29511, EC 5.1.1.7
  (2S,6S)-2,6-diaminopimelate = meso-2,6-diaminopimelate [RHEA:15393]
  Location: Cytoplasm
  Function: Catalyzes the stereoinversion of LL-2,6-diaminopimelate (L,L-DAP) to meso-diaminopimelate (meso-DAP), a precursor of L-lysine.
  Evidence for the pathway: by sequence model

Sub-pathway: L-lysine from DL-2,6-diaminopimelate
Step 1 of 1: Diaminopimelate decarboxylase, gene lysA (AF_0800), UniProt O29458, EC 4.1.1.20
  meso-2,6-diaminopimelate + H(+) = L-lysine + CO2 [RHEA:15101]
  Cofactors: pyridoxal 5'-phosphate
  Function: Specifically catalyzes the decarboxylation of meso-diaminopimelate (meso-DAP) to L-lysine.
  Evidence for the pathway: by sequence model
